Pathway: L-tryptophan biosynthesis
Organism: Thioalkalivibrio sulfidiphilus (strain HL-EbGR7)

Class: Amino-acid biosynthesis

Sub-pathway: L-tryptophan from chorismate
Step 2 of 5: Anthranilate phosphoribosyltransferase, gene trpD (Tgr7_2799), UniProt B8GNI1, EC 2.4.2.18
  N-(5-phospho-beta-D-ribosyl)anthranilate + diphosphate = 5-phospho-alpha-D-ribose 1-diphosphate + anthranilate [RHEA:11768]
  Cofactors: Mg(2+)
  Evidence for the pathway: by sequence model
Step 5 of 5: Tryptophan synthase alpha chain, gene trpA (Tgr7_1254), UniProt B8GQE5, EC 4.2.1.20
  (1S,2R)-1-C-(indol-3-yl)glycerol 3-phosphate + L-serine = D-glyceraldehyde 3-phosphate + L-tryptophan + H2O [RHEA:10532]
  Evidence for the pathway: by sequence model
